L-arginine biosynthesis in Thermoanaerobacter pseudethanolicus (strain ATCC 33223 / 39E) (Clostridium thermohydrosulfuricum)

Class: Amino-acid biosynthesis

Regulator: Arginine repressor, gene argR (Teth39_1106), UniProt B0K9E8
  Location: Cytoplasm
  Function: Regulates arginine biosynthesis genes.

Sub-pathway: N(2)-acetyl-L-ornithine from L-glutamate
Step 2 of 4: Acetylglutamate kinase, gene argB (Teth39_0225), UniProt B0KBW1, EC 2.7.2.8
  N-acetyl-L-glutamate + ATP = N-acetyl-L-glutamyl 5-phosphate + ADP [RHEA:14629]
  Location: Cytoplasm
  Function: Catalyzes the ATP-dependent phosphorylation of N-acetyl-L-glutamate.
  Evidence for the pathway: by sequence model
Step 3 of 4: N-acetyl-gamma-glutamyl-phosphate reductase, gene argC (Teth39_0223), UniProt B0KBV9, EC 1.2.1.38
  N-acetyl-L-glutamate 5-semialdehyde + phosphate + NADP(+) = N-acetyl-L-glutamyl 5-phosphate + NADPH + H(+) [RHEA:21588]
  Location: Cytoplasm
  Function: Catalyzes the NADPH-dependent reduction of N-acetyl-5-glutamyl phosphate to yield N-acetyl-L-glutamate 5-semialdehyde.
  Evidence for the pathway: by sequence model

Sub-pathway: carbamoyl phosphate from bicarbonate
Step 1 of 1: Carbamoyl phosphate synthase large chain, gene carB (Teth39_0228), UniProt B0KBW4, EC 6.3.4.16, 6.3.5.5
  hydrogencarbonate + L-glutamine + 2 ATP + H2O = carbamoyl phosphate + L-glutamate + 2 ADP + phosphate + 2 H(+) [RHEA:18633]
  hydrogencarbonate + NH4(+) + 2 ATP = carbamoyl phosphate + 2 ADP + phosphate + 2 H(+) [RHEA:18029]
  Cofactors: Mg(2+), Mn(2+)
  Function: Large subunit of the glutamine-dependent carbamoyl phosphate synthetase (CPSase). CPSase catalyzes the formation of carbamoyl phosphate from the ammonia moiety of glutamine, carbonate, and phosphate donated by ATP, constituting the first step of 2 biosynthetic pathways, one leading to arginine and/or urea and the other to pyrimidine nucleotides. The large subunit (synthetase) binds the substrates ammonia (free or transferred from glutamine from the small subunit), hydrogencarbonate and ATP and carries out an ATP-coupled ligase reaction, activating hydrogencarbonate by forming carboxy phosphate which reacts with ammonia to form carbamoyl phosphate.
  Evidence for the pathway: by sequence model

Sub-pathway: L-arginine from L-ornithine and carbamoyl phosphate
Step 2 of 3: Argininosuccinate synthase, gene argG (Teth39_0229), UniProt B0KBW5, EC 6.3.4.5
  L-citrulline + L-aspartate + ATP = 2-(N(omega)-L-arginino)succinate + AMP + diphosphate + H(+) [RHEA:10932]
  Location: Cytoplasm
  Evidence for the pathway: by sequence model
Step 3 of 3: Argininosuccinate lyase, gene argH (Teth39_0230), UniProt B0KBW6, EC 4.3.2.1
  2-(N(omega)-L-arginino)succinate = fumarate + L-arginine [RHEA:24020]
  Location: Cytoplasm
  Evidence for the pathway: by sequence model
